UBB (Homo sapiens): relations recorded in PhosphoSitePlus

UBB has its phosphorylation controlled by PINK1 [PMID 19651622, 22617229, 23186163, 23684622, 23737553, 24660806 and 27 more].